A human signalling or metabolic network element (an asterisk marks a variant)

Definition
gp120 -> CXCR4

Steps
Step 1: gp120 (env) activates CXCR4.

Perturbants
* K19287 (gp120)  gp160; HIV-1 envelope glycoprotein gp160

Genes
* CXCR4; C-X-C motif chemokine receptor 4 (GeneID 7852)

The network described above: HIV gp120 to CXCR4 signaling
KEGG network element N01254, Homo sapiens
Type: Pathogen

Network maps
* Cytokine-cytokine receptor interaction (viruses) (nt06150)

Pathways
* Viral protein interaction with cytokine and cytokine receptor (hsa04061)

Diseases
* HIV infection (H01563)

References
* Lee C et al. Macrophage activation through CCR5- and CXCR4-mediated gp120-elicited signaling pathways. J Leukoc Biol 74:676-82 (2003) doi:10.1189/jlb.0503206
